Jazf1 (MGI:MGI:2141450)
GO-CAM causal activity model. Organism: Mus musculus.

Annotated activities:
- Jazf1 acts causally upstream of or within negative regulation of transcription by RNA polymerase II [sequence orthology: PMID 15302918]
- Jazf1 has transcription corepressor activity [sequence orthology: PMID 15302918]
Other statements:
- Jazf1 (part of transcription repressor complex) [sequence orthology: PMID 15302918]